hsa-miR-3200-3p
Homo sapiens, DIANA-TarBase

Experimentally supported targets (40):
- YAE1 (YAE1 maturation factor of ABCE1)
- EIF4G1 (eukaryotic translation initiation factor 4 gamma 1)
- UQCC2 (ubiquinol-cytochrome c reductase complex assembly factor 2)
- LDLRAD4 (low density lipoprotein receptor class A domain containing 4)
- PPM1A (protein phosphatase, Mg2+/Mn2+ dependent 1A)
- FUT8 (fucosyltransferase 8)
- B3GNT2 (UDP-GlcNAc:betaGal beta-1,3-N-acetylglucosaminyltransferase 2)
- FRS2 (fibroblast growth factor receptor substrate 2)
- CP (ceruloplasmin)
- SRPK2 (SRSF protein kinase 2)
- C18orf32 (chromosome 18 open reading frame 32)
- MIER3 (MIER family member 3)
- PNP (purine nucleoside phosphorylase)
- TNPO2 (transportin 2)
- WDR19 (WD repeat domain 19)
- TGFB1 (transforming growth factor beta 1)
- C1D (C1D nuclear receptor corepressor)
- NUP214 (nucleoporin 214)
- DNAJB14 (DnaJ heat shock protein family (Hsp40) member B14)
- NAPG (NSF attachment protein gamma)
- OTUD4 (OTU deubiquitinase 4)
- MIER1 (MIER1 transcriptional regulator)
- NUMB (NUMB endocytic adaptor protein)
- KCNN3 (potassium calcium-activated channel subfamily N member 3)
- HNRNPH1 (heterogeneous nuclear ribonucleoprotein H1)
- IPO8 (importin 8)
- ESPL1 (extra spindle pole bodies like 1, separase)
- GTF2E1 (general transcription factor IIE subunit 1)
- USP14 (ubiquitin specific peptidase 14)
- RRAGD (Ras related GTP binding D)
- LRRFIP1 (LRR binding FLII interacting protein 1)
- MARCKS (myristoylated alanine rich protein kinase C substrate)
- PGK1 (phosphoglycerate kinase 1)
- STAU1 (staufen double-stranded RNA binding protein 1)
- TRIM23 (tripartite motif containing 23)
- SCLY (selenocysteine lyase)
- MKNK2 (MAPK interacting serine/threonine kinase 2)
- RLIM (ring finger protein, LIM domain interacting)
- TIFA (TRAF interacting protein with forkhead associated domain)
- SH3GL1 (SH3 domain containing GRB2 like 1, endophilin A2)
